Synthetic pathway to S-protected chitosan-thioglycolic acid []
Chitosan and Its Derivatives for Application in Mucoadhesive Drug Delivery Systems. Twana Mohammed M. Ways, et al. Polymers (Basel). 2018 Mar;10(3):267. PMC6414903, F10
